5-O-methyl-(E)-resveratrol-3-O-beta-D-apiofuranosyl-(1-6)-beta-D-glucopyranoside
Rattus norvegicus, Comparative Toxicogenomics Database, MeSH C498130

Interactions in context:
- 5-O-methyl-(E)-resveratrol-3-O-beta-D-apiofuranosyl-(1-6)-beta-D-glucopyranoside inhibits the reaction [Hydrogen Peroxide results in decreased activity of GSR protein] (PMID 15884857)
